Type: protein
Organism: Homo sapiens

Targets:
- [this protein] up-regulates the activity of ARIH1 by binding. PMID 24076655
- [this protein] up-regulates the activity of RNF7 by binding. PMID 10851089
- [this protein] is a component of Cullin 1-RBX1-Skp1 (complex); target modified by phosphorylation:Thr286. PMID 17205132
- [this protein] is a component of SCF-FBW2 (complex). PMID 15640526
- [this protein] is a component of SCF-FBW7 (complex). PMID 15340381
- [this protein] is a component of SCF-SKP2 (complex). PMID 15340381
- [this protein] is a component of SCF-betaTRCP (complex). PMID 10023660
- [this protein] destabilizes CDKN1B by ubiquitination; acting in SCF-betaTRCP. PMID 12835716
- [this protein] destabilizes CTNNB1 by ubiquitination; acting in SCF-betaTRCP. PMID 10023660

Regulator: CUL1
Identifier: Q13616
Protein name: Cullin-1